# CNR1-GPR55 complex

Organism: Homo sapiens
Source: CORUM
Cell line: human prefrontal cortices
Purification: proximity ligation assay
Reference: PMID 38673761

CB1R-GPR55 and CB2R-GPR55 heteromers are identified in the prefrontal cortex of the human brain, more in the grey than in the white matter (PMID: 38673761). Direct identification of GPR55 receptors in striatum is here demonstrated in rat brain slices using a specific agonist. Moreover, the heteromer fingerprint was identified in these rat slices by ERK1/2 phosphorylation assays whereas PLA assays showed results consistent with receptor-receptor interactions in both caudate and putamen nuclei of a non-human primate. The results indicate not only that GPR55 is expressed in striatum but also that CB1 and GPR55 receptors form heteromers in this specific CNS region (PMID: 24967683).

Subunits (2):
- CNR1 (cannabinoid receptor 1): Cannabinoid receptor 1
- GPR55 (G protein-coupled receptor 55): G-protein coupled receptor 55

Functions: G protein-coupled receptor signaling pathway; cannabinoid signaling pathway; regulation of ERK1 and ERK2 cascade
Disease: Multiple sclerosis (MS) is an autoimmune, inflammatory, and neurodegenerative disease of the central nervous system. The endocannabinoid system (ECS) plays a very important neuromodulatory role in the CNS. The number of CB1R-GPR55 and CB2R-GPR55 complexes was found to be increased in MS patient samples (PMID: 38673761).
